# hsa-miR-545-3p

Organism: Mus musculus
Source: miRTarBase
Content: experimentally tested microRNA to target interactions; genes are those of the organism named

Weak evidence from HITS-CLIP聽, PMID 24038734 (1):
- Tnfrsf10b (tumor necrosis factor receptor superfamily, member 10b)
